Glycan: (Gal)3 (GlcNAc)5 (Man)3 (Neu5Ac)3
KEGG glycan G05698

Properties
- Mass: 2880.6
- Composition: (Gal)3 (GlcNAc)5 (Man)3 (Neu5Ac)3

Cross-references
- CCSD
- GlyTouCan: G98790NR
- JCGGDB: JCGG-STR011857
